UMP biosynthesis
Source: HumanCyc, through Pathway Commons. Organism: Homo sapiens.
Pathway Commons derived these pairs by rule from the database's reactions. Any PMIDs belong to those reactions, and may not test the pair.

Binary relations derived from the pathway's reactions:
2,4,6-trinitrobenzenesulfonic acid affects DHODH [PMID 9693067, 10891080].
Each of hydrogencarbonate, L-glutamine zwitterion is consumed under control of CAD [PMID 19472, 4684686, 8619816].
Each of L-aspartate(1-), carbamoyl phosphate(2-) is consumed under control of CAD [PMID 19472, 2565865, 2995985, 4684686, 8619816].
Each of orotate, 5-O-phosphonato-alpha-D-ribofuranosyl diphosphate(5-) is consumed under control of UMPS [PMID 6893554, 8631878, 9042911, 18184586].
(S)-dihydroorotate is consumed under control of DHODH [PMID 165196, 6105839, 9693067, 10727948, 10889450, 13115431].
N-carbamoyl-L-aspartate(2-) is consumed under control of CAD [PMID 2565865, 7628474, 8619816].
orotidine 5'-phosphate(3-) is consumed under control of UMPS [PMID 2767686, 3279416, 6574608, 6893554, 8631878, 9042911 and 1 more].
hydrogencarbonate is used to produce L-glutamate(1-) [PMID 4684686, 8619816]; carbamoyl phosphate(2-) [PMID 4684686, 6249820, 8619816, 10347186, 12853138].
Each of L-aspartate(1-), carbamoyl phosphate(2-) is used to produce N-carbamoyl-L-aspartate(2-) [PMID 2565865, 2995985, 4684686, 8619816].
Each of orotate, 5-O-phosphonato-alpha-D-ribofuranosyl diphosphate(5-) is used to produce orotidine 5'-phosphate(3-) [PMID 3279416, 6574608, 6893554, 8631878, 9042911, 18184586].
(S)-dihydroorotate is used to produce orotate [PMID 165196, 6105839, 9693067, 10889450, 13115431].
N-carbamoyl-L-aspartate(2-) is used to produce (S)-dihydroorotate [PMID 2565865, 8619816].
orotidine 5'-phosphate(3-) is used to produce uridine 5'-monophosphate(2-) [PMID 3279416, 6574608, 6893554, 8631878, 9042911, 18184586].
L-glutamine zwitterion is used to produce L-glutamate(1-) [PMID 762062, 1460020, 2564390, 3214421, 4348202, 4684686 and 16 more]; carbamoyl phosphate(2-) [PMID 4684686, 8619816].
CAD controls production of L-glutamate(1-) [PMID 19472, 4684686, 8619816]; (S)-dihydroorotate [PMID 2565865, 7628474, 8619816]; N-carbamoyl-L-aspartate(2-) [PMID 19472, 2565865, 2995985, 4684686, 8619816]; carbamoyl phosphate(2-) [PMID 19472, 2565865, 4684686, 8619816].
DHODH controls production of orotate [PMID 165196, 6105839, 9693067, 10727948, 10889450, 13115431].
UMPS controls production of orotidine 5'-phosphate(3-) [PMID 6893554, 8631878, 9042911, 18184586]; uridine 5'-monophosphate(2-) [PMID 2767686, 3279416, 6574608, 6893554, 8631878, 9042911 and 1 more].
hydrogencarbonate reacts with L-glutamine zwitterion [PMID 4684686, 8619816].
L-aspartate(1-) reacts with carbamoyl phosphate(2-) [PMID 2565865, 2995985, 4684686, 8619816].
orotate reacts with 5-O-phosphonato-alpha-D-ribofuranosyl diphosphate(5-) [PMID 3279416, 6574608, 6893554, 8631878, 9042911, 18184586].

Genes (3): CAD, DHODH, UMPS
Small molecules (12): (S)-dihydroorotate; 2,4,6-trinitrobenzenesulfonic acid; 5-O-phosphonato-alpha-D-ribofuranosyl diphosphate(5-); L-aspartate(1-); L-glutamate(1-); L-glutamine zwitterion; N-carbamoyl-L-aspartate(2-); carbamoyl phosphate(2-); hydrogencarbonate; orotate; orotidine 5'-phosphate(3-); uridine 5'-monophosphate(2-)